5-phospho-alpha-D-ribose 1-diphosphate biosynthesis in Mycobacterium leprae (strain TN)

Class: Metabolic intermediate biosynthesis

Sub-pathway: 5-phospho-alpha-D-ribose 1-diphosphate from D-ribose 5-phosphate (route I)
Step 1 of 1: Ribose-phosphate pyrophosphokinase, gene prs (ML0248), UniProt Q9CD45, EC 2.7.6.1
  D-ribose 5-phosphate + ATP = 5-phospho-alpha-D-ribose 1-diphosphate + AMP + H(+) [RHEA:15609]
  Cofactors: Mg(2+)
  Location: Cytoplasm
  Evidence for the pathway: by sequence model
